Glutathione biosynthesis in Oryza sativa subsp. japonica (Rice)

Class: Sulfur metabolism

Sub-pathway: glutathione from L-cysteine and L-glutamate
Step 1 of 2: Glutamate--cysteine ligase A, chloroplastic, gene GSH1-1 (Os05g0129000), UniProt Q688Q9, EC 6.3.2.2
  L-cysteine + L-glutamate + ATP = gamma-L-glutamyl-L-cysteine + ADP + phosphate + H(+) [RHEA:13285]
  Location: Plastid, chloroplast
Step 1 of 2: Glutamate--cysteine ligase B, chloroplastic, gene GSH1-2 (Os07g0462000), UniProt Q6Z3A3, EC 6.3.2.2
  L-cysteine + L-glutamate + ATP = gamma-L-glutamyl-L-cysteine + ADP + phosphate + H(+) [RHEA:13285]
  Location: Plastid, chloroplast
